# natural cytotoxicity triggering receptor 1
KEGG ortholog K06741
Symbol: NCR1, CD335

## Pathways
* Natural killer cell mediated cytotoxicity (map04650)

## Functional classification
* KEGG Orthology (KO) > Brite Hierarchies > Protein families: signaling and cellular processes > CD molecules
* CD molecules > Proteins

## Genes in model organisms
* Homo sapiens (human): NCR1
* Mus musculus (house mouse): Ncr1
* Rattus norvegicus (rat): Ncr1

## References
* Pessino A et al. Molecular cloning of NKp46: a novel member of the immunoglobulin superfamily involved in triggering of natural cytotoxicity. J Exp Med 188:953-60 (1998) PMID:9730896
